Organism: Homo sapiens

Complexes listed under this subunit:
[this subunit] x4 [PDB; PDB:3al5, PDB:3al6]

Subunit: TYW5